Reln (MGI:MGI:103022)
Organism: Mus musculus
Type: Gene Ontology causal activity model

Annotated activities:
- Reln acts causally upstream of or within dendrite development (occurs in hippocampus; occurs in CNS neuron (sensu Vertebrata)) [mutant phenotype: PMID 14715136]
- Reln acts causally upstream of or within cell migration [mutant phenotype: PMID 17694053]
- Reln acts causally upstream of or within axon guidance (occurs in cerebral cortex) [mutant phenotype: PMID 16324103]
- Reln acts causally upstream of or within dendrite development (occurs in CNS neuron (sensu Vertebrata); occurs in hippocampus) [genetic interaction, mutant phenotype: PMID 14715136]
- Reln acts causally upstream of or within peptidyl-tyrosine phosphorylation (occurs in CNS neuron (sensu Vertebrata); occurs in cerebral cortex; input Fyn) [direct assay: PMID 12526740]
- Reln acts causally upstream of or within neuron migration (occurs in hindbrain; results in movement of motor neuron) [mutant phenotype: PMID 15703280]
- Reln acts causally upstream of or within cell morphogenesis (part of cell differentiation (results in acquisition of features of radial glial cell); results in morphogenesis of radial glial cell) [mutant phenotype: PMID 12925587]
- Reln acts causally upstream of or within cerebral cortex development [mutant phenotype: PMID 21491433]
- Reln acts causally upstream of or within neuron migration (occurs in midbrain; results in movement of dopaminergic neuron) [mutant phenotype: PMID 12724835]
- Reln acts causally upstream of or within response to pain [mutant phenotype: PMID 16580148]
- Reln acts causally upstream of or within spinal cord patterning [mutant phenotype: PMID 16580148]
- Reln acts causally upstream of or within glial cell differentiation [mutant phenotype: PMID 12925587]
- Reln acts causally upstream of or within positive regulation of small GTPase mediated signal transduction [direct assay: PMID 15062102]
- Reln acts causally upstream of or within neuron migration [genetic interaction: PMID 11226314]
- Reln acts causally upstream of or within layer formation in cerebral cortex [mutant phenotype: PMID 20847152]
- Reln acts causally upstream of or within thyroid hormone metabolic process [mutant phenotype: MGI:MGI:85368]
- Reln acts causally upstream of or within brain development (results in development of cerebellum) [mutant phenotype: PMID 12223565]
- Reln acts causally upstream of or within locomotory behavior [mutant phenotype: PMID 24539699]
- Reln acts causally upstream of or within regulation of gene expression (input Maco1) [mutant phenotype: PMID 15255972]
- Reln acts causally upstream of or within cerebral cortex tangential migration (occurs in cerebral cortex) [mutant phenotype: PMID 16901480]
- Reln acts causally upstream of or within central nervous system development [mutant phenotype: PMID 11900467]
- Reln acts causally upstream of or within neuron migration (results in movement of Purkinje cell) [mutant phenotype: PMID 12223565]
- Reln acts causally upstream of or within peptidyl-tyrosine phosphorylation (occurs in CNS neuron (sensu Vertebrata); occurs in cerebral cortex; input Dab1) [direct assay: PMID 12526740]
- Reln acts causally upstream of or within neuron migration (occurs in cerebral cortex; results in movement of interneuron) [mutant phenotype: PMID 14980731]
- Reln acts causally upstream of or within positive regulation of protein kinase activity [direct assay: PMID 12526740]
- Reln acts causally upstream of or within forebrain development [mutant phenotype: PMID 17694053]
Other statements:
- CNS neuron (sensu Vertebrata)
- Reln (located in cytoplasm (part of Cajal-Retzius cell; part of cerebral cortex)) [direct assay: PMID 15525772]
- Reln (located in cytoplasm) [direct assay: PMID 19409883]
- Reln (located in dendrite) [direct assay: PMID 15677725]
- Reln (located in extracellular matrix (adjacent to endothelial cell of lymphatic vessel)) [direct assay: PMID 22665518]
- Reln (located in extracellular matrix) [author statement supported by traceable reference: PMID 11900467]
- Reln (located in extracellular region) [direct assay: PMID 12724835]